# Dimethicone 350 (USAN)
KEGG drug D06452

Efficacy
  Prosthetic aid (soft tissue)

Cross-references
  CAS: 9006-65-9
  PubChem: 47208108
  NIKKAJI: J2.214.716A
  » Japanese version   » Back
